Reaction: 4 H(+) (MNXM1) + 4-fluorobenzoic acid (MNXM6107) + CoA (MNXM727276) = 4-fluorobenzoyl-CoA (MNXM6108) + H2O (WATER)
Mass and charge balanced.
Compounds:
- H(+) (MNXM1; mnx:PROTON), H, charge 1, SMILES [H+]
- 4-fluorobenzoic acid (MNXM6107; chebi:20364), C7H5FO2, charge 0, SMILES O=C(O)C1=CC=C(F)C=C1
- CoA (MNXM727276; chebi:57287), C21H32N7O16P3S, charge -4, SMILES CC(C)(COP(=O)([O-])OP(=O)([O-])OC[C@H]1O[C@@H](N2C=NC3=C2N=CN=C3N)[C@H](O)[C@@H]1OP(=O)([O-])[O-])[C@@H](O)C(=O)NCCC(=O)NCCS
- 4-fluorobenzoyl-CoA (MNXM6108; chebi:27677), C28H39FN7O17P3S, charge 0, SMILES CC(C)(COP(=O)(O)OP(=O)(O)OC[C@H]1O[C@@H](N2C=NC3=C2N=CN=C3N)[C@H](O)[C@@H]1OP(=O)(O)O)[C@@H](O)C(=O)NCCC(=O)NCCSC(=O)C1=CC=C(F)C=C1
- H2O (WATER; mnx:WATER), H2O, charge 0, SMILES [H]O[H]

The same reaction in each source database:
- SABIO-RK: H2O + 4-Fluorobenzoyl-CoA = Coenzyme A + 4-Fluorobenzoate

Names: 4-hydroxybenzoyl-CoA thioesterase
EC numbers: 3.1.2.23 (4-hydroxybenzoyl-CoA thioesterase)
Source identifiers: SABIO-RK 15492
MetaNetX MNXR194930
